N(4)-acetylcytidine amidohydrolase
Rhea reaction RHEA:62936

Enzyme classification: EC 3.5.1.135, N(4)-acetylcytidine amidohydrolase
Equation: N(4)-acetyl-2'-deoxycytidine + H2O = 2'-deoxycytidine + acetate + H(+)
Left side:
- N(4)-acetyl-2'-deoxycytidine [N4-acetyl-2'-deoxycytidine]: CHEBI:146133; formula C11H15N3O5, charge 0; SMILES CC(=O)Nc1ccn([C@H]2C[C@H](O)[C@@H](CO)O2)c(=O)n1
- H2O [water]: CHEBI:15377; formula H2O, charge 0; SMILES O
Right side:
- 2'-deoxycytidine: CHEBI:15698; formula C9H13N3O4, charge 0; SMILES Nc1ccn([C@H]2C[C@H](O)[C@@H](CO)O2)c(=O)n1
- acetate: CHEBI:30089; formula C2H3O2, charge -1; SMILES CC(=O)[O-]
- H(+) [hydron]: CHEBI:15378; formula H, charge 1; SMILES [H+]
Reaction SMILES (left to right): CC(=O)NC1=NC(=O)N([C@H]2C[C@H](O)[C@@H](CO)O2)C=C1.[H]O[H]>>NC1=NC(=O)N([C@H]2C[C@H](O)[C@@H](CO)O2)C=C1.CC(=O)[O-].[H+]
Status: approved, chemically balanced.

Enzymes curated in Swiss-Prot (80 proteins, 80 organisms):
- Escherichia coli (strain K12): yqfB, N(4)-acetylcytidine amidohydrolase (P67603; experimental; PMID:31964920)
- Citrobacter koseri (strain ATCC BAA-895 / CDC 4225-83 / SGSC4696): CKO_04263, N(4)-acetylcytidine amidohydrolase (A8APA8; by sequence model)
- Cronobacter sakazakii (strain ATCC BAA-894) (Enterobacter sakazakii): ESA_00431, N(4)-acetylcytidine amidohydrolase (A7MR71; by sequence model)
- Edwardsiella ictaluri (strain 93-146): NT01EI_1867, N(4)-acetylcytidine amidohydrolase (C5BGW5; by sequence model)
- Escherichia coli (strain 55989 / EAEC): yqfB, N(4)-acetylcytidine amidohydrolase (B7LF85; by sequence model)
- Escherichia coli (strain ATCC 8739 / DSM 1576 / NBRC 3972 / NCIMB 8545 / WDCM 00012 / Crooks): yqfB, N(4)-acetylcytidine amidohydrolase (B1ITA2; by sequence model)
- Escherichia coli (strain K12 / DH10B): yqfB, N(4)-acetylcytidine amidohydrolase (B1XEI7; by sequence model)
- Escherichia coli (strain K12 / MC4100 / BW2952): yqfB, N(4)-acetylcytidine amidohydrolase (C5A0H2; by sequence model)
- Escherichia coli (strain SE11): yqfB, N(4)-acetylcytidine amidohydrolase (B6I733; by sequence model)
- Escherichia coli (strain SMS-3-5 / SECEC): yqfB, N(4)-acetylcytidine amidohydrolase (B1LDA1; by sequence model)
- Escherichia coli (strain UTI89 / UPEC): yqfB, N(4)-acetylcytidine amidohydrolase (Q1R7D0; by sequence model)
- Escherichia coli O127:H6 (strain E2348/69 / EPEC): yqfB, N(4)-acetylcytidine amidohydrolase (B7UHU9; by sequence model)
- Escherichia coli O139:H28 (strain E24377A / ETEC): yqfB, N(4)-acetylcytidine amidohydrolase (A7ZR09; by sequence model)
- Escherichia coli O157:H7: yqfB, N(4)-acetylcytidine amidohydrolase (P67604; by sequence model)
- Escherichia coli O157:H7 (strain EC4115 / EHEC): yqfB, N(4)-acetylcytidine amidohydrolase (B5YQ93; by sequence model)
- Escherichia coli O17:K52:H18 (strain UMN026 / ExPEC): yqfB, N(4)-acetylcytidine amidohydrolase (B7N7E4; by sequence model)
- Escherichia coli O1:K1 / APEC: yqfB, N(4)-acetylcytidine amidohydrolase (A1AF90; by sequence model)
- Escherichia coli O45:K1 (strain S88 / ExPEC): yqfB, N(4)-acetylcytidine amidohydrolase (B7MM87; by sequence model)
- Escherichia coli O6:H1 (strain CFT073 / ATCC 700928 / UPEC): yqfB, N(4)-acetylcytidine amidohydrolase (Q8FE69; by sequence model)
- Escherichia coli O6:K15:H31 (strain 536 / UPEC): yqfB, N(4)-acetylcytidine amidohydrolase (Q0TDV1; by sequence model)
- Escherichia coli O7:K1 (strain IAI39 / ExPEC): yqfB, N(4)-acetylcytidine amidohydrolase (B7NHW2; by sequence model)
- Escherichia coli O8 (strain IAI1): yqfB, N(4)-acetylcytidine amidohydrolase (B7LYG4; by sequence model)
- Escherichia coli O81 (strain ED1a): yqfB, N(4)-acetylcytidine amidohydrolase (B7MZJ8; by sequence model)
- Escherichia coli O9:H4 (strain HS): yqfB, N(4)-acetylcytidine amidohydrolase (A8A441; by sequence model)
- Escherichia fergusonii (strain ATCC 35469 / DSM 13698 / CCUG 18766 / IAM 14443 / JCM 21226 / LMG 7866 / NBRC 102419 / NCTC 12128 / CDC 0568-73): yqfB, N(4)-acetylcytidine amidohydrolase (B7LPB4; by sequence model)
- Haemophilus influenzae (strain 86-028NP): NTHI1757, N(4)-acetylcytidine amidohydrolase (Q4QKA6; by sequence model)
- Haemophilus influenzae (strain ATCC 51907 / DSM 11121 / KW20 / Rd): HI_1394, N(4)-acetylcytidine amidohydrolase (P44172; by sequence model)
- Haemophilus influenzae (strain PittEE): CGSHiEE_04535, N(4)-acetylcytidine amidohydrolase (A5UC01; by sequence model)
- Klebsiella pneumoniae subsp. pneumoniae (strain ATCC 700721 / MGH 78578): KPN78578_32640, N(4)-acetylcytidine amidohydrolase (A6TDQ4; by sequence model)
- Klebsiella variicola (strain 342) (Klebsiella pneumoniae): KPK_0770, N(4)-acetylcytidine amidohydrolase (B5XUE4; by sequence model)
- Moritella marina (Vibrio marinus): N(4)-acetylcytidine amidohydrolase (Q9RA13; by sequence model)
- Pasteurella multocida (strain Pm70): PM1447, N(4)-acetylcytidine amidohydrolase (Q9CL02; by sequence model)
- Salmonella agona (strain SL483): yqfB, N(4)-acetylcytidine amidohydrolase (B5F5H4; by sequence model)
- Salmonella arizonae (strain ATCC BAA-731 / CDC346-86 / RSK2980): yqfB, N(4)-acetylcytidine amidohydrolase (A9MRH4; by sequence model)
- Salmonella choleraesuis (strain SC-B67): yqfB, N(4)-acetylcytidine amidohydrolase (Q57K65; by sequence model)
- Salmonella dublin (strain CT_02021853): yqfB, N(4)-acetylcytidine amidohydrolase (B5FUG3; by sequence model)
- Salmonella enteritidis PT4 (strain P125109): yqfB, N(4)-acetylcytidine amidohydrolase (B5QXH7; by sequence model)
- Salmonella gallinarum (strain 287/91 / NCTC 13346): yqfB, N(4)-acetylcytidine amidohydrolase (B5RE11; by sequence model)
- Salmonella heidelberg (strain SL476): yqfB, N(4)-acetylcytidine amidohydrolase (B4TGX0; by sequence model)
- Salmonella newport (strain SL254): yqfB, N(4)-acetylcytidine amidohydrolase (B4T545; by sequence model)
- Salmonella paratyphi A (strain AKU_12601): yqfB, N(4)-acetylcytidine amidohydrolase (B5BFL5; by sequence model)
- Salmonella paratyphi A (strain ATCC 9150 / SARB42): yqfB, N(4)-acetylcytidine amidohydrolase (Q5PJF2; by sequence model)
- Salmonella paratyphi B (strain ATCC BAA-1250 / SPB7): yqfB, N(4)-acetylcytidine amidohydrolase (A9N3M7; by sequence model)
- Salmonella paratyphi C (strain RKS4594): yqfB, N(4)-acetylcytidine amidohydrolase (C0PY23; by sequence model)
- Salmonella schwarzengrund (strain CVM19633): yqfB, N(4)-acetylcytidine amidohydrolase (B4TUR7; by sequence model)
- Salmonella typhi: yqfB, N(4)-acetylcytidine amidohydrolase (Q8Z3X3; by sequence model)
- Salmonella typhimurium (strain LT2 / SGSC1412 / ATCC 700720): yqfB, N(4)-acetylcytidine amidohydrolase (Q8ZM79; by sequence model)
- Serratia proteamaculans (strain 568): Spro_2802, N(4)-acetylcytidine amidohydrolase (A8GFL3; by sequence model)
- Shewanella baltica (strain OS155 / ATCC BAA-1091): Sbal_2524, N(4)-acetylcytidine amidohydrolase (A3D5K4; by sequence model)
- Shewanella baltica (strain OS185): Shew185_2517, N(4)-acetylcytidine amidohydrolase (A6WPB5; by sequence model)
- Shewanella baltica (strain OS195): Sbal195_2637, N(4)-acetylcytidine amidohydrolase (A9L543; by sequence model)
- Shewanella baltica (strain OS223): Sbal223_1827, N(4)-acetylcytidine amidohydrolase (B8E759; by sequence model)
- Shewanella oneidensis (strain ATCC 700550 / JCM 31522 / CIP 106686 / LMG 19005 / NCIMB 14063 / MR-1): SO_1922, N(4)-acetylcytidine amidohydrolase (Q8EFP8; by sequence model)
- Shewanella putrefaciens (strain CN-32 / ATCC BAA-453): Sputcn32_2278, N(4)-acetylcytidine amidohydrolase (A4Y7R6; by sequence model)
- Shewanella sp. (strain ANA-3): Shewana3_1701, N(4)-acetylcytidine amidohydrolase (A0KVW5; by sequence model)
- Shewanella sp. (strain MR-4): Shewmr4_1625, N(4)-acetylcytidine amidohydrolase (Q0HJR6; by sequence model)
- Shewanella sp. (strain MR-7): Shewmr7_1700, N(4)-acetylcytidine amidohydrolase (Q0HW12; by sequence model)
- Shewanella sp. (strain W3-18-1): Sputw3181_1730, N(4)-acetylcytidine amidohydrolase (A1RIS2; by sequence model)
- Shigella boydii serotype 18 (strain CDC 3083-94 / BS512): yqfB, N(4)-acetylcytidine amidohydrolase (B2U0R7; by sequence model)
- Shigella boydii serotype 4 (strain Sb227): yqfB, N(4)-acetylcytidine amidohydrolase (Q31WG2; by sequence model)
- Shigella dysenteriae serotype 1 (strain Sd197): yqfB, N(4)-acetylcytidine amidohydrolase (Q32BW4; by sequence model)
- Shigella sonnei (strain Ss046): yqfB, N(4)-acetylcytidine amidohydrolase (Q3YXX0; by sequence model)
- Vibrio atlanticus (strain LGP32) (Vibrio splendidus (strain Mel32)): VS_1232, N(4)-acetylcytidine amidohydrolase (B7VN21; by sequence model)
- Vibrio campbellii (strain ATCC BAA-1116): VIBHAR_05196, N(4)-acetylcytidine amidohydrolase (A7N681; by sequence model)
- Vibrio cholerae serotype O1 (strain ATCC 39315 / El Tor Inaba N16961): VC_1576, N(4)-acetylcytidine amidohydrolase (Q9KRR0; by sequence model)
- Vibrio cholerae serotype O1 (strain ATCC 39541 / Classical Ogawa 395 / O395): VC0395_A1180, N(4)-acetylcytidine amidohydrolase (A5F7V7; by sequence model)
- Vibrio cholerae serotype O1 (strain M66-2): VCM66_1516, N(4)-acetylcytidine amidohydrolase (C3LMQ4; by sequence model)
- Vibrio parahaemolyticus serotype O3:K6 (strain RIMD 2210633): VPA1414, N(4)-acetylcytidine amidohydrolase (Q87GA3; by sequence model)
- Vibrio vulnificus (strain CMCP6): VV2_0047, N(4)-acetylcytidine amidohydrolase (Q8D7V1; by sequence model)
- Vibrio vulnificus (strain YJ016): VVA0554, N(4)-acetylcytidine amidohydrolase (Q7MEW6; by sequence model)
- Yersinia enterocolitica serotype O:8 / biotype 1B (strain NCTC 13174 / 8081): YE1787, N(4)-acetylcytidine amidohydrolase (A1JLM9; by sequence model)
- Yersinia pestis: YPO1778, N(4)-acetylcytidine amidohydrolase (Q8ZFD6; by sequence model)
- Yersinia pestis (strain Pestoides F): YPDSF_1345, N(4)-acetylcytidine amidohydrolase (A4TKC4; by sequence model)
- Yersinia pestis bv. Antiqua (strain Angola): YpAngola_A1631, N(4)-acetylcytidine amidohydrolase (A9R5W6; by sequence model)
- Yersinia pestis bv. Antiqua (strain Antiqua): YPA_1150, N(4)-acetylcytidine amidohydrolase (Q1C8V5; by sequence model)
- Yersinia pestis bv. Antiqua (strain Nepal516): YPN_2345, N(4)-acetylcytidine amidohydrolase (Q1CH57; by sequence model)
- Yersinia pseudotuberculosis serotype I (strain IP32953): YPTB1654, N(4)-acetylcytidine amidohydrolase (Q66BW2; by sequence model)
- Yersinia pseudotuberculosis serotype IB (strain PB1/+): YPTS_1778, N(4)-acetylcytidine amidohydrolase (B2K0H6; by sequence model)
- Yersinia pseudotuberculosis serotype O:1b (strain IP 31758): YpsIP31758_2348, N(4)-acetylcytidine amidohydrolase (A7FJ89; by sequence model)
- Yersinia pseudotuberculosis serotype O:3 (strain YPIII): YPK_2444, N(4)-acetylcytidine amidohydrolase (B1JP35; by sequence model)

Literature: PMID:31964920
